Possible Homo sapiens genes, matched automatically to the figure's text: APOM, VCAM1, TNF, ICAM1, SRA1

Caption: Role of high-density lipoprotein (HDL) and related lipids in atherosclerosis① HDL ingests excess cholesterol from the vessel wall, enabling reverse cholesterol transport (RCT); ② APOA1, the most abundant apolipoprotein on HDL, removes excess cellular cholesterol via ATP-binding cassette transporter ABCA1; ③ APOA1 competes with LDL for SR-BI binding and limits SR-B1-mediated low-density lipoprotein (LDL) deposition in the subarterial lumen; ④ HDL responds to Toll-like receptor (TLR) ligands to enhance PCK activation exerting pro-inflammatory effects; ⑤ activation of the IRE1α/ASK1/p38 MAPK signaling pathway leads to a pro-inflammatory endoplasmic reticulum stress response, resulting in pro-inflammatory effects; ⑥ ApoM-S1P inhibits the secretion of IL-1β, TNF-α, ICAM-1, and VCAM-1from human umbilical vein endothelial cells (HUVECs) through the S1PR2/PI3K/Akt signaling pathway and downregulates the expression of inflammatory and adhesion factors; ⑦ S1P loading enhances the anti-inflammatory effect of HDL via S1PR2; ⑧ S1P regulates cholesterol outflow in a positive feedback manner dependent on S1PR3 via ABCA1 outputs; ⑨ EPA has many functions, including inhibiting the expression of inflammatory factors through cyclooxygenase (COX), decreasing the gene expression of the scavenger receptor SR-A1, reducing the phagocytosis of ox-LDL, and further increasing ABCA1 expression, thereby promoting cholesterol and phospholipid output
Paper: Interaction between lipid metabolism and macrophage polarization in atherosclerosis. Xinge Wang, et al. iScience. 2025 Apr 18;28(4). PMC11978336, F3
Pathway figure: Interaction between lipid metabolism and macrophage polarization in atherosclerosis
